Clobetasol
Organism: Homo sapiens

Receptors in cell-cell communication lists:
1. NR1I2 (Nuclear receptor subfamily 1 group I member 2): listed by MetaLinksDB; metabolite activation; score 700